Pathway: NAD(+) biosynthesis
Organism: Borreliella afzelii (strain PKo) (Borrelia afzelii)

Class: Cofactor biosynthesis

Sub-pathway: deamido-NAD(+) from nicotinate D-ribonucleotide
Step 1 of 1: Probable nicotinate-nucleotide adenylyltransferase, gene nadD (BAPKO_0832), UniProt Q0SM71, EC 2.7.7.18
  nicotinate beta-D-ribonucleotide + ATP + H(+) = deamido-NAD(+) + diphosphate [RHEA:22860]
  Function: Catalyzes the reversible adenylation of nicotinate mononucleotide (NaMN) to nicotinic acid adenine dinucleotide (NaAD).
  Evidence for the pathway: by sequence model
